squalestatin 1
organism not stated, Comparative Toxicogenomics Database, MeSH C075117

Squalestatin 1 results in decreased activity of protein:
- FDFT1 (PMID 17483544)
